Cadmium toxicity induces ER stress and apoptosis via impairing energy homoeostasis in cardiomyocytes
Cadmium toxicity induces ER stress and apoptosis via impairing energy homoeostasis in cardiomyocytes. Chun-yan Chen, et al. Biosci Rep. 2015 Jun;35(3):e00214. PMC4613727, Figure 7

Schematic representation highlighting the toxicity of cadmium in cardiomyocytes. The cardiotoxicity of cadmium induces ER stress and promotes apoptosis in cardiomyocytes in a metabolic manner, by either disrupting the glucose metabolism or inhibiting mitochondrial respiratory gene expressions through AKT/mTOR pathway.

Candidate Homo sapiens genes, from OCR of the figure and alias matching: AKT3, AKT1, CD2, AKT2, MTOR
